MNXR136703: R04799

Reaction: 2 AH2 (MNXM1102421) + all-trans-zeta-carotene (MNXM726184) + 2 O2 (MNXM735438) = all-trans-lycopene (MNXM1364638) + 2 A (MNXM35) + 4 H2O (WATER)
Not balanced or not checked.
Compounds:
- AH2 (MNXM1102421; seedM:cpd11610)
- all-trans-zeta-carotene (MNXM726184; chebi:28068), C40H60, charge 0, SMILES CC(C)=CCC/C(C)=C/CC/C(C)=C/C=C/C(C)=C/C=C/C=C(C)/C=C/C=C(\C)CC/C=C(\C)CCC=C(C)C
- O2 (MNXM735438; chebi:15379), O2, charge 0, SMILES O=O
- all-trans-lycopene (MNXM1364638; chebi:15948), C40H56, charge 0, SMILES CC(C)=CCC/C(C)=C/C=C/C(C)=C/C=C/C(C)=C/C=C/C=C(C)/C=C/C=C(C)/C=C/C=C(\C)CCC=C(C)C
- A (MNXM35; chebi:13193), H4*, charge 0, SMILES [H][*]([H])([H])[H]
- H2O (WATER; mnx:WATER), H2O, charge 0, SMILES [H]O[H]

The same reaction in each source database:
- ModelSEED rxn11624 (R04799): 2 O2 + zeta-Carotene + 2 AH2 = 4 H2O + Lycopene + 2 A
